3-deoxy-D-manno-octulosonate biosynthesis in Burkholderia orbicola (strain MC0-3)

Class: Carbohydrate biosynthesis

Sub-pathway: 3-deoxy-D-manno-octulosonate from D-ribulose 5-phosphate
Step 2 of 3: 2-dehydro-3-deoxyphosphooctonate aldolase, gene kdsA (Bcenmc03_2126), UniProt B1JUY7, EC 2.5.1.55
  D-arabinose 5-phosphate + phosphoenolpyruvate + H2O = 3-deoxy-alpha-D-manno-2-octulosonate-8-phosphate + phosphate [RHEA:14053]
  Location: Cytoplasm
  Evidence for the pathway: by sequence model
